Reaction: L-alanine (MNXM1105732) = pyruvate (MNXM23) + L-tryptophan (MNXM741553)
Not balanced or not checked.
Compounds:
- L-alanine (MNXM1105732; chebi:57972), C3H7NO2, charge 0, SMILES C[C@H]([NH3+])C(=O)[O-]
- pyruvate (MNXM23; chebi:15361), C3H3O3, charge -1, SMILES CC(=O)C(=O)[O-]
- L-tryptophan (MNXM741553; chebi:57912), C11H12N2O2, charge 0, SMILES [NH3+][C@@H](CC1=CNC2=C1C=CC=C2)C(=O)[O-]

The same reaction in each source database:
- ModelSEED: Pyruvate + L-Tryptophan = L-Alanine

Names: L-tryptophan--pyruvate aminotransferase
EC numbers: 2.6.1.99 (L-tryptophan--pyruvate aminotransferase)
Source identifiers: ModelSEED rxn46162
MetaNetX MNXR186720
